Ortholog: thiol-dependent reductase 1
KEGG ortholog K13729
Symbol: TCAC2, TC52

[Pathways]
Chagas disease (map05142)

[References]
Schoneck R et al. Trypanosoma cruzi cDNA encodes a tandemly repeated domain structure characteristic of small stress proteins and glutathione S-transferases. Biol Cell 80:1-10 (1994) PMID:8054880
